arvanil
organism not stated, Comparative Toxicogenomics Database, MeSH C121153

Arvanil results in decreased expression of:
- HLA-DRA, IFNG, IL2RA, TNFRSF4 (PMID 16239036)

Arvanil results in increased phosphorylation of protein:
- AKT1 (PMID 16239036)

Arvanil results in increased activity of:
- CDKN1A (PMID 16239036)
